# ZNF165
Organism: Homo sapiens
Identifier: P49910
Protein name: Zinc finger protein 165

Regulation collected from pathway and interaction resources:
- Binding partners, no direction known: CCDC85B [HPRD, SPIKE; PMID 16189514]; DVL2 [HPRD, InnateDB, IntAct, SPIKE; PMID 16189514, 31515488, 16713569]; ELOA2 [HPRD, SPIKE; PMID 16189514, 16713569]; EWSR1 [HPRD, InnateDB, SPIKE; PMID 16189514, 16713569]; KAT7 [HPRD, SPIKE; PMID 16189514]; KRTAP4-12 [HPRD, SPIKE; PMID 16189514, 16713569]; PDLIM7 [HPRD, SPIKE; PMID 16189514, 16713569]; SCAND1 [HPRD, HuRI, IntAct, SPIKE; PMID 16189514, 32296183]; YJU2B [HPRD, HuRI, InnateDB, IntAct, SPIKE; PMID 16189514, 31515488, 32296183]; ZNF24 [HINT, HuRI; PMID 10567577]; ZNF250 [HPRD, HuRI, SPIKE; PMID 16189514]; ZNF446 [HPRD, HuRI, IntAct, SPIKE; PMID 16189514, 32296183, 17145710]

Intercellular roles and location: intracellular